beta-caryophyllene biosynthesis (MetaCyc pathway; reactions matched in BKMS-react)

- (-)-beta-caryophyllene synthase (EC 4.2.3.57) [Arabidopsis thaliana TPS21]; (+)-beta-caryophyllene synthase (EC 4.2.3.89): (2E,6E)-farnesyl diphosphate = (-)-beta-caryophyllene + diphosphate
   note: natural substrates
   ids: KEGG R08541; MetaCyc RXN-8414; BRENDA BR49428
- alpha-humulene synthase (EC 4.2.3.104) [Arabidopsis thaliana TPS21]: (2E,6E)-farnesyl diphosphate = alpha-humulene + diphosphate
   note: natural substrates
   ids: KEGG R08373; MetaCyc RXN-8415; BRENDA BR49998
-  (EC 4.2.3): (2E,6E)-farnesyl diphosphate = (-)-beta-elemene + diphosphate
   note: Arabidopsis thaliana has at least 32 genes with sequence similarity to known terpene synthase (TPS) genes |CITS: [12207221]|, each of which are expressed in one or more organs |CITS: [16297850]|. Terpene synthase genes expressed predominantly in flowers have been further investigated for reactions catalyzed. In flowers, β-elemene is produced from farnesyl diphosphate by the TPS encoded by AT5G23960|CITS: [12566586],[15918888]|.  Volatile terpenoids have been identified in floral emissions of Arabidopsis thaliana and associated with pollinator attraction |CITS: [11960742]|, which may serve to produce the limited amount of outcrossing which has been observed in this self-compatible species |CITS: [Abbott89]|. However, production of floral volatile terpenes may serve other functions, such as protection against oxidative stress |CITS: [11743121]| or defense against pathogens |CITS: [10515903]|. Alternatively, this may be a trait that has not yet been eliminated by drift or selection after A. thaliana diverged in this clade containing a number of related self-incompatible species |CITS: [11018155]|.; natural substrates
   ids: MetaCyc RXN-8432
Gene names in square brackets are Swiss-Prot proteins with that EC number.